Automatic matches of the figure's words to Homo sapiens gene names (unchecked): PI3, AKT1, SKI

Caption: Dauer entry in C. elegans is regulated by four signaling pathways: a cyclic guanosine monophosphate (cGMP) signaling pathway, an insulin/IGF-1-like signaling (IIS) pathway, a dauer transforming growth factor β (TGFβ) signaling pathway, and a DAF-12 nuclear hormone receptor (NHR) regulated by dafachronic acid (DA) steroid ligands. Unfavorable conditions stimulate dauer entry (left panel) by down-regulating cGMP production, increasing expression of antagonistic insulin-like peptides that down-regulate IIS, decreasing expression of the dauer TGFβ ligand, and inhibiting production of DAs. When dauer larvae encounter favorable conditions, these pathways are hypothesized to act in reverse. Dotted lines signify down-regulated signaling through the pathway, while black lines signify up-regulated signaling through the pathway. Colored proteins are active; grayed out proteins are inactive. Grayed out ligands are absent. Adapted from , , , .
Paper: cGMP and NHR Signaling Co-regulate Expression of Insulin-Like Peptides and Developmental Activation of Infective Larvae in Strongyloides stercoralis . Jonathan D. Stoltzfus, et al. PLoS Pathog. 2014 Jul;10(7):e1004235. PMC4092141, Figure 1
Pathway figure: cGMP and NHR Signaling Co-regulate Expression of Insulin-Like Peptides and Developmental Activation of Infective Larvae in Strongyloides stercoralis
